probable transcriptional regulator (PA5431)

Organism: Pseudomonas aeruginosa PAO1
Location: Cytoplasmic
General function: regulation of transcription, DNA-templated, biosynthetic process
Specific function: catalytic activity, sequence-specific DNA binding transcription factor activity, pyridoxal phosphate binding

Gene Ontology
Function: catalytic activity; sequence-specific DNA binding transcription factor activity; pyridoxal phosphate binding
Process: regulation of transcription, DNA-templated; biosynthetic process